Ligand: tumor necrosis factor (ligand) superfamily, member 10 (TNFSF10 / TRAIL)
Organism: Homo sapiens

Receptors in cell-cell communication lists:
TNFRSF10A (Tumor necrosis factor receptor superfamily member 10A): listed by Kirouac 2010